An enzyme

[Reaction]
2-acetamidofluorene + NAD(P)+ + H2O = N-hydroxy-2-acetamidofluorene + NAD(P)H + H+

[Reactions in KEGG]
2-Acetamidofluorene + NAD+ + H2O <=> N-Hydroxy-2-acetamidofluorene + NADH + H+ (R04046)
2-Acetamidofluorene + NADP+ + H2O <=> N-Hydroxy-2-acetamidofluorene + NADPH + H+ (R04047)

[Substrates]
2-acetamidofluorene; NAD+; NADP+; H2O

[Products]
N-hydroxy-2-acetamidofluorene; NADH; NADPH; H+

Name of this enzyme: N-hydroxy-2-acetamidofluorene reductase
EC 1.7.1.12
Class: Oxidoreductases > Acting on other nitrogenous compounds as donors > With NAD+ or NADP+ as acceptor
Systematic name: 2-acetamidofluorene:NAD(P)+ oxidoreductase
Also called: N-hydroxy-2-acetylaminofluorene reductase; NAD(P)H:N-hydroxy-2-acetamidofluorene N-oxidoreductase

[Comment]
Also acts, more slowly, on N-hydroxy-4-acetamidobiphenyl.

[History]
EC 1.7.1.12 created 1989 as EC 1.6.6.13, transferred 2002 to EC 1.7.1.12

[References]
Gutmann HR and Erickson RR. The conversion of the carcinogen N-hydroxy-2-fluorenylacetamide to o-amidophenols by rat liver in vitro. An inducible enzymatic reaction. J Biol Chem 244:1729-40 (1969) PMID:5780838
Kitamura S and Tatsumi K. Purification of N-hydroxy-2-acetylaminofluorene reductase from rabbit liver cytosol. Biochem Biophys Res Commun 133:67-74 (1985) PMID:4074379
